CDC25C
Organism: Homo sapiens
Modification: dephosphorylation
Protein name: M-phase inducer phosphatase 3

Substrates and sites (the sources may list a subunit or partner of the modifying enzyme):
1. CDK1: Thr14 [DEPOD, HPRD, SIGNOR; PMID 1312880, 11836499, 8440392, 9141461, 9268380, 9585407, 9733650, 10913154, 17634129, 19574738]; Tyr15 [DEPOD, HPRD, SIGNOR; PMID 1312880, 11836499, 8440392, 9141461, 9268380, 9585407, 9733650, 10913154, 19574738, 24643073]
2. TP53: Ser15 [HPRD; PMID 16753148]